MNXR103256: Photosystem I (blue light-activated)

Reaction: 2 Photon (406 to 454 nm, indigo/blue) (MNXM145817) + 2 Plastocyanin(Cu+) (MNXM145921) + an oxidized ferredoxin [iron-sulfur] cluster (MNXM178) = 2 Plastocyanin(Cu2+) (MNXM145922) + a reduced ferredoxin [iron-sulfur] cluster (MNXM169)
Not balanced or not checked.
Compounds:
- Photon (406 to 454 nm, indigo/blue) (MNXM145817; biggM:photon437)
- Plastocyanin(Cu+) (MNXM145921; biggM:pcrd)
- an oxidized ferredoxin [iron-sulfur] cluster (MNXM178; metacycM:Oxidized-ferredoxins), Fe2S2*8, charge 2, SMILES [*][*][Fe+3]1([*][*])[S-2][Fe+3]([*][*])([*][*])[S-2]1
- Plastocyanin(Cu2+) (MNXM145922; biggM:pcox)
- a reduced ferredoxin [iron-sulfur] cluster (MNXM169; metacycM:Reduced-ferredoxins), Fe2S2*8, charge 1, SMILES [*][*][Fe+2]1([*][*])[S-2][Fe+3]([*][*])([*][*])[S-2]1

The same reaction in each source database:
- BiGG PSIblue (Photosystem I (blue light-activated)): 2 Plastocyanin(Cu2+) + Reduced ferredoxin = 2 H+ + 2 Plastocyanin(Cu+) + Oxidized ferredoxin + 2 Photon (406 to 454 nm, indigo/blue)
- ModelSEED rxn35365 (photosystem I (blue light-activated); R_PSIblue): Oxidizedferredoxin + 2 Plastocyanin(Cu+) + 2 photon (406 to 454 nm, indigo/blue) = Reducedferredoxin + 2 Plastocyanin(Cu2+)
